Organism: Pseudomonas aeruginosa PAO1
Location: Cytoplasmic

Protein: conserved hypothetical protein (PA5245); also called yhbL